Pathway figure: MicroRNA regulates the toxicological mechanism of four mycotoxins in vivo and in vitro
Paper: MicroRNA regulates the toxicological mechanism of four mycotoxins in vivo and in vitro. Jia Chen, et al. J Anim Sci Biotechnol. 2022;13:37. PMC8867758, F4
Candidate Homo sapiens genes, from OCR of the figure and alias matching: MIR1343, BAD, PAK4, FOS

Caption: Mechanisms of ZEA toxicity regulated by miRNAs. After ZEA is exposed to the cell membrane, it activates PKC through the membrane surface protein GRP30, and induces cytotoxicity by activating the P38 signaling pathway. Overexpressed miR-7 can recognize the synthesis and secretion of FSH through targeted regulation of FOS gene expression, which seriously affects the normal estrogen secretion of female animals and induces ZEA toxicity. ZEA triggers apoptosis and cytotoxicity by activating the apoptotic executioner caspase3, which is specifically manifested as the overexpression of intracellular miR-1343, miR-331-3p, and miR-744, the expression level of PaK4 and ElK1 decreases, and the expression of Bad rise
